Organism: Mus musculus
Assembly: Heterodimer

Components:
- Osbp (Oxysterol-binding protein 1, UniProt Q3B7Z2), 1 copy
- Vapa (Vesicle-associated membrane protein-associated protein A, UniProt Q9WV55), 1 copy

Evidence: biological system reconstruction evidence based on orthology evidence used in manual assertion (ECO:0005544)
References: PMID 12023275, PMID 24209621

Complex: Vapa-Osbp complex
Complex Portal accession: CPX-507
Also called: VAPA-OSBP1 complex; VAMP-A-OSBP complex; VAMP-A-OSBP1 complex; VAP-A-OSBP complex

Essential for stimulation of sphingomyelin synthesis by 25-hydroxycholesterol. The complex is formed on the endoplasmic reticulum membrane and acts to tether the membrane to Golgi PI(4)P phosphoinositide molecules or the GTP-binding protein Arf1 (P84078), to promote the specific exchange of lipids from the ER to the Golgi apparatus.

Properties: Vapa MSP domain (IPR000535) interacts with the FFAT binding motif of Osbp. Electrostatic interactions are important for binding, and at least one acidic residue in an acidic patch preceding the FFAT motif is involved in intermediate complex formation and enhances the binding. Disordered Osbp initially binds Vapa through nonspecific charge interactions involving acidic residues at the N-terminal side of the FFAT motif and finally forms a stable complex structure through a “fly-casting”-like process, meaning that the unfolded state binds weakly at a relative distance followed by folding as the protein approaches the binding site.

Gene Ontology: ceramide transport (GO:0035627); endoplasmic reticulum membrane (GO:0005789); sphingomyelin biosynthetic process (GO:0006686); Golgi membrane (GO:0000139); phospholipid transport (GO:0015914); sterol transport (GO:0015918)